SEED subsystem: DNA repair, bacterial RecFOR pathway

Functional roles, each with the reactions it catalyses.

Single-stranded DNA-binding protein
  (nothing) <=> DNA replication (rxn13783)

Class: DNA Metabolism > DNA repair